Causal activity model. Organism: Schizosaccharomyces pombe.

1. cysteine-dependent adenosine diphosphate thiazole synthase activity, enabled by thi2 [GO_REF:0000116]
   L-cysteine residue (located in cytosol) + glycine zwitterion (located in cytosol) + thi2 => 4-methyl-5-(2-phosphonatooxyethyl)thiazole(2-) (located in cytosol) + dehydroalanine residue (located in cytosol) + ADP-5-ethyl-4-methylthiazole-2-carboxylate(3-) (located in cytosol) + nicotinamide (located in cytosol) [GO_REF:0000116]
   occurs in: cytosol [PMID 16823372]
   part of: thiamine biosynthetic process [PMID 1868574, PMID 7992507]
2. hydroxymethylpyrimidine kinase activity, enabled by thi20 [GO_REF:0000033]
   4-amino-5-hydroxymethyl-2-methylpyrimidine (located in cytosol) => 4-amino-2-methyl-5-phosphonatooxymethylpyrimidine(2-) (located in cytosol) [GO_REF:0000033]
   occurs in: cytosol [GO_REF:0000033]
   part of: thiamine biosynthetic process [GO_REF:0000033]
3. hydroxymethylpyrimidine kinase activity, enabled by thi201 [GO_REF:0000033]
   4-amino-5-hydroxymethyl-2-methylpyrimidine (located in cytosol) => 4-amino-2-methyl-5-phosphonatooxymethylpyrimidine(2-) (located in cytosol) [GO_REF:0000033]
   occurs in: cytosol [PMID 16823372]
   part of: thiamine biosynthetic process [GO_REF:0000033]
4. hydroxymethylpyrimidine kinase activity, enabled by SPCC18B5.05c [GO_REF:0000033]
   4-amino-5-hydroxymethyl-2-methylpyrimidine (located in cytosol) => 4-amino-2-methyl-5-phosphonatooxymethylpyrimidine(2-) (located in cytosol) [GO_REF:0000033]
   occurs in: cytosol [GO_REF:0000033]
   part of: thiamine biosynthetic process [GO_REF:0000033]
5. hydroxyethylthiazole kinase activity, enabled by thi4 [GO_REF:0000024]
   5-(2-hydroxyethyl)-4-methylthiazole (located in cytosol) => 4-methyl-5-(2-phosphonatooxyethyl)thiazole(2-) (located in cytosol) [GO_REF:0000024]
   occurs in: cytosol [PMID 16823372]
   part of: thiamine biosynthetic process [GO_REF:0000033]
6. DNA-binding transcription activator activity, RNA polymerase II-specific, enabled by thi1 [PMID 8163491]
   occurs in: nucleus [GO_REF:0000033]
   part of: positive regulation of thiamine biosynthetic process [PMID 16874521]
   indirectly positively regulates (+) step 8 (nmt1 4-amino-5-hydroxymethyl-2-methylpyrimidine phosphate synthase activity from histidine and PLP) [PMID 8163491]
7. DNA-binding transcription activator activity, RNA polymerase II-specific, enabled by thi5 [PMID 16874521]
   occurs in: nucleus [PMID 16874521]
   part of: positive regulation of thiamine biosynthetic process [PMID 16874521]
   indirectly positively regulates (+) step 8 (nmt1 4-amino-5-hydroxymethyl-2-methylpyrimidine phosphate synthase activity from histidine and PLP) [PMID 16874521]
8. 4-amino-5-hydroxymethyl-2-methylpyrimidine phosphate synthase activity from histidine and PLP, enabled by nmt1 [GO_REF:0000024]
   L-histidine residue (located in cytosol) + N(6)-(pyridoxal phosphate)-L-lysine(2-) residue (located in cytosol) + iron(3+) (located in cytosol) + nmt1 => 4-amino-2-methyl-5-phosphonatooxymethylpyrimidine(2-) (located in cytosol) + (2S)-2-amino-5-hydroxy-4-oxopentanoate residue (located in cytosol) + L-lysinium residue (located in cytosol) + iron(2+) (located in cytosol) + 3-oxopropanoate (located in cytosol) [GO_REF:0000024, PMID 22568620, PMID 23048037]
   occurs in: cytosol [PMID 16823372]
   part of: thiamine biosynthetic process [GO_REF:0000033, PMID 2358444]
9. phosphomethylpyrimidine kinase activity, enabled by SPCC18B5.05c [GO_REF:0000033]
   4-amino-2-methyl-5-phosphonatooxymethylpyrimidine(2-) (located in cytosol) => 4-amino-2-methyl-5-diphosphonatooxymethylpyrimidine(3-) (located in cytosol) [GO_REF:0000033]
   occurs in: cytosol [PMID 16823372]
   part of: thiamine biosynthetic process [GO_REF:0000033]
10. phosphomethylpyrimidine kinase activity, enabled by thi201 [GO_REF:0000033]
   4-amino-2-methyl-5-phosphonatooxymethylpyrimidine(2-) (located in cytosol) => 4-amino-2-methyl-5-diphosphonatooxymethylpyrimidine(3-) (located in cytosol) [GO_REF:0000033]
   occurs in: cytosol [PMID 16823372]
   part of: thiamine biosynthetic process [GO_REF:0000033]
11. phosphomethylpyrimidine kinase activity, enabled by thi20 [GO_REF:0000033]
   4-amino-2-methyl-5-phosphonatooxymethylpyrimidine(2-) (located in cytosol) => 4-amino-2-methyl-5-diphosphonatooxymethylpyrimidine(3-) (located in cytosol) [GO_REF:0000033]
   occurs in: cytosol [PMID 16823372]
   part of: thiamine biosynthetic process [GO_REF:0000033]
12. thiamine-phosphate diphosphorylase activity, enabled by thi4 [GO_REF:0000033]
   4-amino-2-methyl-5-diphosphonatooxymethylpyrimidine(3-) (located in cytosol) + 4-methyl-5-(2-phosphonatooxyethyl)thiazole(2-) (located in cytosol) => thiamine(1+) monophosphate(2-) (located in cytosol) + diphosphate(3-) (located in cytosol) [GO_REF:0000033]
   occurs in: cytosol [PMID 16823372]
   part of: thiamine biosynthetic process [GO_REF:0000033]
13. thiamine phosphate phosphatase activity, enabled by protein
   thiamine(1+) monophosphate(2-) (located in cytosol) => thiamine(1+) (located in cytosol) + hydrogenphosphate (located in cytosol)
   occurs in: cytosol
   part of: thiamine biosynthetic process
14. thiamine diphosphokinase activity, enabled by tnr3 [GO_REF:0000033, PMID 7499352]
   thiamine(1+) (located in cytosol) => thiamine(1+) diphosphate(3-) (located in cytosol) [GO_REF:0000033, PMID 7499352]
   occurs in: cytosol [PMID 16823372]
   part of: thiamine diphosphate biosynthetic process [GO_REF:0000002]
15. thiamine pyrophosphate transmembrane transporter activity, enabled by SPBC1604.04 [GO_REF:0000024]
   thiamine(1+) diphosphate(3-) (located in cytosol) => thiamine(1+) diphosphate(3-) (located in mitochondrial matrix) [GO_REF:0000024]
   occurs in: mitochondrial inner membrane [GO_REF:0000033]
   part of: mitochondrial thiamine pyrophosphate transmembrane transport [GO_REF:0000024]

Gene products: SPBC1604.04, SPCC18B5.05c, nmt1, thi1, thi2, thi20, thi201, thi4, thi5, tnr3

Model: thiamine-containing compound metabolic process (GO:0042723)